MNXR163562: acyl-CoA:acyl-CoA alkyltransferase [(2R)-2-alkyl-3-oxoalkanoate-forming]

Reaction: 2 CoA (MNXM727276) + an (R)-2-alkyl-3-oxoalkanoate (MNXM742185) = 2 Acyl-CoA (MNXM729259) + H2O (WATER)
Not balanced or not checked.
Compounds:
- CoA (MNXM727276; chebi:57287), C21H32N7O16P3S, charge -4, SMILES CC(C)(COP(=O)([O-])OP(=O)([O-])OC[C@H]1O[C@@H](N2C=NC3=C2N=CN=C3N)[C@H](O)[C@@H]1OP(=O)([O-])[O-])[C@@H](O)C(=O)NCCC(=O)NCCS
- an (R)-2-alkyl-3-oxoalkanoate (MNXM742185; chebi:138341), C3HO3*2, charge -1, SMILES [*]C(=O)[C@@H]([*])C(=O)[O-]
- Acyl-CoA (MNXM729259; keggC:C00040), C22H35N7O17P3S*, charge 0, SMILES [*]C(=O)SCCNC(=O)CCNC(=O)[C@H](O)C(C)(C)COP(=O)(O)OP(=O)(O)OC[C@H]1O[C@@H](N2C=NC3=C2N=CN=C3N)[C@H](O)[C@@H]1OP(=O)(O)O
- H2O (WATER; mnx:WATER), H2O, charge 0, SMILES [H]O[H]
EC numbers: 2.3.3.20 (acyl-CoA:acyl-CoA alkyltransferase)

The same reaction in each source database:
- KEGG R11958 (acyl-CoA:acyl-CoA alkyltransferase [(2R)-2-alkyl-3-oxoalkanoate-forming]): 2 Acyl-CoA + H2O <=> (R)-2-Alkyl-3-oxoalkanoate + 2 CoA
